MTPN: innate immunity interactions
Curated in InnateDB. Organism: Homo sapiens.

- IL7R interacts with MTPN (physical association). anti bait coimmunoprecipitation, CD4-positive helper T cell, PMID 20167604